acetylornithine deacetylase (Acetylornithine deacetylase, At4g17830, UniProt Q9C5C4)

Organism: Arabidopsis thaliana
EC: 3.5.1.16
Copies in the complex: 2

Reactions catalysed
N-Acetylornithine + Water => Ornithine + Acetic acid